Organism: Drosophila melanogaster

Components:
1. Vsp37A (UniProt O77259)
2. Vps28 (Vacuolar protein sorting-associated protein 28 homolog, UniProt Q9V359)
3. TSG101 (UniProt Q9VVA7)
4. Mvb12 (UniProt Q9VWY7)

Evidence: biological system reconstruction evidence based on inference from background scientific knowledge used in manual assertion (ECO:0005547)
References: PMID 35563080, PMID 19571114, PMID 20059450, PMID 25486452

Complex: ESCRT-I complex, Vps37A variant
Complex Portal accession: CPX-2460

The ESCRT machinery, consisting of ESCRT-0 (CPX-2452), -I (this complex), -II (CPX-2458), -III (CPX-2459) and -IV (VPS4-VTA1 complex, CPX-2462) has been implicated in membrane scission steps, transforming a single, continuous bilayer into two distinct bilayers, either from within the neck of a vesicle budding away from the cytoplasm or from within a membrane tubule, while segregating cargo throughout the process. ESCRT-0 binds to and clusters ubiquitinated cargo for delivery into multivesicular bodies, and recruits clathrin, ubiquitin ligases, and deubiquitinating enzymes. ESCRT-0 recruits ESCRT-I which engages ESCRT-II to nucleate ESCRT-III polymerization. VPS4-VTA1 complex, also known as ESCRT-IV, disassembles ESCRT-III to recycle its subunits. The ESCRT-III complex facilitates changes in membrane architecture by oligomerizing to form spiral, filament-like tubules, accumulation of which is associated with membrane constriction and fission. Disassembly of ESCRT-III by VPS4-VTA1 may be a required step for fission.

Gene Ontology: ESCRT I complex (GO:0000813); endosome membrane (GO:0010008); multivesicular body assembly (GO:0036258); protein transport to vacuole involved in ubiquitin-dependent protein catabolic process via the multivesicular body sorting pathway (GO:0043328)